1,2-Diacyl-3-[3-(alpha-D-N-acetylneuraminyl)-beta-D-galactosyl]-sn- glycerol (cpd12636) in ModelSEED biochemistry

formula C22H32NO18R2, charge -1, mass 600.0; SMILES *C(=O)OC[C@H](CO[C@@H]1O[C@H](CO)[C@H](O)[C@H](O[C@]2(C(=O)[O-])C[C@H](O)[C@@H](NC(C)=O)[C@H]([C@H](O)[C@H](O)CO)O2)[C@H]1O)OC(*)=O

Synonyms: 1,2-Diacyl-3-[3-(alpha-D-N-acetylneuraminyl)-beta-D-galactosyl]-sn-glycerol; 1,2-diacyl-3-[3-(N-acetyl-alpha-D-neuraminyl)-beta-D-galactosyl]-sn-glycerol; 1,2-diacyl-3-[3-(alpha-D-N-acetylneuraminyl)-beta-D-galactosyl]-sn-glycerol anion; 1,2-diacyl-3-[3-(alpha-D-N-acetylneuraminyl)-beta-D-galactosyl]-sn-glycerol anions

KEGG C04872; ChEBI 57832

Formed in:
- CMP-N-acetylneuraminate + MGDG <=> CMP + H+ + 1,2-Diacyl-3-[3-(alpha-D-N-acetylneuraminyl)-beta-D-galactosyl]-sn- glycerol (rxn06388, EC 2.4.99.5)
- CMP-N-acetylneuraminate + a 1,2-diacyl-3-O-(beta-D-galactosyl)-sn-glycerol <=> CMP + H+ + 1,2-Diacyl-3-[3-(alpha-D-N-acetylneuraminyl)-beta-D-galactosyl]-sn- glycerol (rxn48702)